Organism: Arabidopsis thaliana
Source: ATRM (Arabidopsis Transcriptional Regulatory Map)

Activated targets (2):
- PR1 (AT2G14610), pathogenesis-related protein 1: PMID 20396965
- MBF1C (AT3G24500), multiprotein bridging factor 1C: PMID 20396965

Regulon: WRKY39 regulon
Regulator gene: AT3G04670, WRKY DNA-binding protein 39
